gutM regulon
Escherichia coli K-12 MG1655, CoryneRegNet 7

Regulator gene: b2706, DNA-binding transcriptional activator GutM

Activated targets (7):
Operon starting at b2702
  - srlE (b2703), sorbitol-specific PTS enzyme IIBC1 component: experimental (RegulonDB)
  - gutQ (b2708), D-arabinose 5-phosphate isomerase GutQ: experimental (RegulonDB)
  - srlR (b2707), DNA-binding transcriptional repressor SrlR: experimental (RegulonDB)
  - srlD (b2705), sorbitol-6-phosphate 2-dehydrogenase: experimental (RegulonDB)
  - srlA (b2702), sorbitol-specific PTS enzyme IIC2 component: experimental (RegulonDB)
  - gutM (b2706), DNA-binding transcriptional activator GutM: experimental (RegulonDB)
  - srlB (b2704), sorbitol-specific PTS enzyme IIA component: experimental (RegulonDB)
